DDT
Lepomis macrochirus, Comparative Toxicogenomics Database, MeSH D003634

DDT metabolite results in increased activity of protein:
- ESR1 (PMID 24689804)
